tRNA(Met) (cpd11918) in ModelSEED biochemistry

formula C10H12N5O3R, charge 0, mass 251.0

KEGG C01647; BiGG trnamet

Formed in:
- 4.2 ATP + 0.05 L-Lysyl-tRNA + 0.13 L-Alanyl-tRNA + 0.07 L-Leucyl-tRNA + 0.03 L-Arginyl-tRNA + 0.04 Gln-tRNA(Gln) + 0.2 Glycyl-tRNA(Gly) + 0.02 L-Methionyl-tRNA + 0.04 L-Seryl-tRNA(Ser) + 0.08 L-Valyl-tRNA(Val) + 0.04 L-Prolyl-tRNA(Pro) + 0.02 L-Tyrosyl-tRNA(Tyr) + 0.04 L-Aspartyl-tRNA(Asp) + 0.04 L-Glutamyl-tRNA-Glu + 0.01 L-Histidyl-tRNA(His) + 0.05 L-Threonyl-tRNA(Thr) + 0.02 L-Cysteinyl-tRNA(Cys) + 0.05 L-Isoleucyl-tRNA(Ile) + 0.04 Asn-tRNA(Asn) + 0.02 L-Phenylalanyl-tRNA(Phe) + 0.01 L-Tryptophanyl-tRNA(Trp) <=> 4.2 ADP + 4.2 Phosphate + 0.0988 Protein + 0.02 tRNA(Tyr) + 0.13 tRNA(Ala) + 0.03 tRNA(Arg) + 0.04 tRNA(Asn) + 0.04 tRNA(Asp) + 0.02 tRNA(Cys) + 0.04 tRNA(Gln) + 0.04 tRNA-Glu + 0.2 tRNA(Gly) + 0.01 tRNA(His) + 0.05 tRNA(Ile) + 0.07 tRNA(Leu) + 0.05 tRNA(Lys) + 0.02 tRNA(Met) + 0.02 tRNA(Phe) + 0.04 tRNA(Pro) + 0.04 tRNA(Ser) + 0.05 tRNA(Thr) + 0.01 tRNA(Trp) + 0.08 tRNA(Val) (rxn12192)
- 19974 H2O + 19944 GTP + 1083 L-Alanyl-tRNA + 777 L-Leucyl-tRNA + 449 L-Arginyl-tRNA + 524 Gln-tRNA(Gln) + 934 Glycyl-tRNA(Gly) + 257 L-Methionyl-tRNA + 598 L-Seryl-tRNA(Ser) + 596 L-Valyl-tRNA(Val) + 436 L-Prolyl-tRNA(Pro) + 253 L-Tyrosyl-tRNA(Tyr) + 660 L-Aspartyl-tRNA(Asp) + 612 L-Glutamyl-tRNA-Glu + 177 L-Histidyl-tRNA(His) + 566 L-Threonyl-tRNA(Thr) + 107 L-Cysteinyl-tRNA(Cys) + 506 L-Isoleucyl-tRNA(Ile) + 507 Asn-tRNA(Asn) + 330 L-Phenylalanyl-tRNA(Phe) + 125 L-Tryptophanyl-tRNA(Trp) + 505 L-Lysine-tRNA (Lys) <=> 19944 Phosphate + 19944 GDP + 28346 H+ + 253 tRNA(Tyr) + 1083 tRNA(Ala) + 449 tRNA(Arg) + 507 tRNA(Asn) + 660 tRNA(Asp) + 107 tRNA(Cys) + 524 tRNA(Gln) + 612 tRNA-Glu + 934 tRNA(Gly) + 177 tRNA(His) + 506 tRNA(Ile) + 777 tRNA(Leu) + 505 tRNA(Lys) + 257 tRNA(Met) + 330 tRNA(Phe) + 436 tRNA(Pro) + 598 tRNA(Ser) + 566 tRNA(Thr) + 125 tRNA(Trp) + 596 tRNA(Val) + protein for shewanella MR-1 (aerobic growth) (rxn13742)
- L-Methionyl-tRNA <=> tRNA(Met) + L-Methionine_biomass (rxn31119)
- L-Methionyl-tRNA <=> tRNA(Met) + C00073_biomass (rxn31611)
Consumed in:
- ATP + L-Methionine + tRNA(Met) <=> PPi + AMP + H+ + L-Methionyl-tRNA (rxn06443, EC 6.1.1.10)
- ATP + 2 H+ + Selenomethionine + tRNA(Met) <=> PPi + AMP + Selenomethionyl-tRNA(Met) (rxn06781, EC 6.1.1.10)